Pathway figure: Mechanism of action of statins
Paper: Statins as Pleiotropic Modifiers of Vascular Oxidative Stress and Inflammation. Costas Psarros, et al. J Crit Care Med (Targu Mures). 2015 Apr;1(2):43-54. PMC5953291, Figure 2
Possible Homo sapiens genes, matched automatically to the figure's text: CYBB, CYBA, RAC3, RAC1, RHOD, NCF1, NOX5, NOX4, NOX3, DUOX1, RHOG, NOX1, DUOX2, NCF2, NOS3, NCF4, RAC2

Caption: Overview of the mechanism of action of statins. Statins interfere with the mevalonate synthesis pathway by inhibiting the action of the enzyme HMG-CoA. This inhibition results in reduced cholesterol as well as other several isoprenoid molecule synthesis, attenuation of Rac and Rho isoprenylation and subsequent reduction in Rac mediated NADPH oxidase activity and Rho mediated increase in eNOS activity, thus improving NO bioavailability in endothelial cells.Abbreviations: eNOS: endothelial nitric oxide synthase, NADPH: Nicotinamide adenine dinucleotide phosphate, PP: pyro-phosphate.
